EPHA3
Type: protein
Organism: Homo sapiens
Identifier: P29320
Protein name: Ephrin type-A receptor 3

Targets:
EPHA3 up-regulates CRK by binding. PMID 11870224
EPHA3 up-regulates SRC by binding. PMID 9632142
EPHA3 up-regulates the activity of AR by phosphorylation at Tyr552, Tyr535. PMID 20570899
EPHA3 up-regulates the activity of EPHA3 by phosphorylation at Tyr596, Tyr779, Tyr602. PMID 11870224
EPHA3 up-regulates the activity of PAK1 by phosphorylation at Tyr153. PMID 26944939
EPHA3 up-regulates the activity of UXS1 by phosphorylation. PMID 25505462